Organism: Neisseria mucosa

Sub-pathway: chorismate from D-erythrose 4-phosphate and phosphoenolpyruvate
Step 4 of 7: Shikimate dehydrogenase (NADP(+)), gene aroE, UniProt P95389, EC 1.1.1.25
  shikimate + NADP(+) = 3-dehydroshikimate + NADPH + H(+) [RHEA:17737]
  Evidence for the pathway: by sequence model

Pathway: chorismate biosynthesis (metabolic intermediate biosynthesis) in Neisseria mucosa.
